# Tenidap sodium (USAN)
KEGG drug D06073

Properties:
* Formula: C14H8ClN2O3S. Na
* Exact mass: 341.9842
* Mol weight: 342.73

Efficacy:
* Anti-inflammatory

Targets:
* PTGS1 (COX1)
* PTGS2 (COX2)

Pathways of the targets:
* Arachidonic acid metabolism (hsa00590)

Classification:
* Anatomical Therapeutic Chemical (ATC) classification > M MUSCULO-SKELETAL SYSTEM > M01 ANTIINFLAMMATORY AND ANTIRHEUMATIC PRODUCTS > M01A ANTIINFLAMMATORY AND ANTIRHEUMATIC PRODUCTS, NON-STEROIDS > M01AX Other antiinflammatory and antirheumatic agents, non-steroids > M01AX23 Tenidap
* Target-based classification of drugs > Enzymes > Oxidoreductases (EC1) > Prostaglandin synthase > PTGS1 (COX1)
* Target-based classification of drugs > Enzymes > Oxidoreductases (EC1) > Prostaglandin synthase > PTGS2 (COX2)

Comment:
* Treatment of osteoarthritis and rheumatoid arthritis
* ATC code: M01AX23
* Chemical structure group: DG00761

Cross-references:
* CAS: 119784-94-0
* PubChem: 47207731
* LigandBox: D06073
